Relations of Homo sapiens PKNOX1 in Comparative Toxicogenomics Database, through Pathway Commons

PKNOX1 is affected by Arsenic Trioxide [PMID 15761015]; FR900359 [PMID 37730182]; Resveratrol [PMID 23557933]; Zinc deficiency [PMID 18593933]; acrylamide [PMID 32763439]; aflatoxin B1 [PMID 30157460]; beta-naphthoflavone [PMID 19737606]; bisphenol A [PMID 31601247]; cobalt dichloride [PMID 19320972]; ethyl methanesulfonate [PMID 23649840]; paracetamol [PMID 21420995, 33387578]; urethane [PMID 28818685]; valproic acid [PMID 25979313].